Relations of Homo sapiens MFRP in Comparative Toxicogenomics Database, through Pathway Commons

MFRP is affected by Arsenic [PMID 24675094]; benzo[a]pyrene [PMID 27901495].